One subsystem of OptFlux repository model iYali4, a genome-scale metabolic model of Yarrowia lipolytica CLIB122: 10 reactions and 16 genes.

- alpha-D-glucosamine 1-phosphate_C6H13NO8P <=> alpha-D-glucosamine 6-phosphate_C6H14NO8P in the cytoplasm. phosphoglucosamine mutase (EC 5.4.2.10), encoded by YALI0E29579g.
- H2O_H2O + alpha-D-glucosamine 6-phosphate_C6H14NO8P => ammonium_H3N + D-fructose 6-phosphate_C6H11O9P in the cytoplasm. glucosamine-6-phosphate deaminase (EC 3.5.99.6), no gene assigned.
- L-glutamine_C5H10N2O3 + D-fructose 6-phosphate_C6H11O9P => L-glutamate_C5H9NO4 + alpha-D-glucosamine 6-phosphate_C6H14NO8P in the cytoplasm. glutamine-fructose-6-phosphate transaminase (EC 2.6.1.16), encoded by YALI0B21428g.
- acetyl-CoA_C23H38N7O17P3S + alpha-D-glucosamine 6-phosphate_C6H14NO8P <=> H+_p+1 + coenzyme A_C21H36N7O16P3S + N-acetyl-D-glucosamine 6-phosphate_C8H16NO9P in the cytoplasm. N-acetylglucosamine-6-phosphate synthase (EC 2.3.1.4), encoded by YALI0D20152g.
- H+_p+1 + UTP_C9H15N2O15P3 + N-acetyl-alpha-D-glucosamine 1-phosphate_C8H16NO9P <=> diphosphate_H4O7P2 + UDP-N-acetyl-alpha-D-glucosamine_C17H25N3O17P2 in the cytoplasm. UDP-N-acetylglucosamine diphosphorylase (EC 2.7.7.23), encoded by YALI0E03146g.
- UDP-N-acetyl-alpha-D-glucosamine_C17H25N3O17P2 => H+_p+1 + UDP_C9H14N2O12P2 + chitin_H2O(C8H13NO5)n in the cytoplasm. chitin synthase (EC 2.4.1.16), encoded by YALI0B16324g or YALI0D25938g or YALI0D03179g or YALI0C24354g or YALI0E10417g or YALI0E22198g or YALI0F28655g.
- H2O_H2O [cytoplasm] + chitin_H2O(C8H13NO5)n [cytoplasm] => H+_p+1 [cytoplasm] + acetate_C2H4O2 [cytoplasm] + chitosan_H2O(C6H12NO4)n [cell envelope]. chitin deacetylase (EC 3.5.1.41), encoded by YALI0F30833g.
- N-acetyl-D-glucosamine 6-phosphate_C8H16NO9P <=> N-acetyl-alpha-D-glucosamine 1-phosphate_C8H16NO9P in the cytoplasm. phosphoacetylglucosamine mutase (EC 5.4.2.3), encoded by YALI0E29579g.
- H2O_H2O + N-acetyl-D-glucosamine 6-phosphate_C8H16NO9P => acetate_C2H4O2 + alpha-D-glucosamine 6-phosphate_C6H14NO8P in the cytoplasm. N-Acetyl-D-glucosamine-6-phosphate amidohydrolase (EC 3.5.1.25), encoded by YALI0E20163g.
- ATP_C10H16N5O13P3 + D-glucosamine => H+_p+1 + ADP_C10H15N5O10P2 + alpha-D-glucosamine 6-phosphate_C6H14NO8P in the cytoplasm. ATP:D-glucosamine 6-phosphotransferase (EC 2.7.1.1), encoded by YALI0B22308g or YALI0E15488g or YALI0E20207g.

Genes: YALI0F30833g, YALI0B16324g, YALI0D25938g, YALI0D03179g, YALI0C24354g, YALI0E10417g, YALI0E22198g, YALI0F28655g, YALI0B21428g, YALI0D20152g, YALI0E29579g, YALI0E03146g, YALI0B22308g, YALI0E15488g, YALI0E20207g, YALI0E20163g

Subsystem: Amino sugar and nucleotide sugar metabolism